Type: protein
Organism: Homo sapiens

Curated causal relations that act on it:
CDK2 (Cyclin-dependent kinase 2) up-regulates [this protein] by phosphorylation at Thr722 (EEMPQVHtPKTADSQ); acting in CyclinE/CDK2.
  Evidence (PMID 21965652; Homo sapiens): In this study, we demonstrate that [this protein] is a substrate of cyclin e/cdk2 and can be phosphorylated by cyclin e/cdk2 at thr-722.

CyclinE/CDK2 (complex: CCNE2, CDK2) up-regulates [this protein] by phosphorylation at Thr722 (EEMPQVHtPKTADSQ).
  Evidence (PMID 21965652; Homo sapiens): In this study, we demonstrate that [this protein] is a substrate of cyclin e/cdk2 and can be phosphorylated by cyclin e/cdk2 at thr-722.

YAP/TAZ (protein family) increases the expression of [this protein] by transcriptional regulation (indirect).
  Evidence (PMID 30224758): By gene expression, exogenous YAP turns on its targets, but not in cells treated with JQ1 or depleted of BET-proteins (Fig. 3b and Supplementary Fig. 3e), indicating that BRD4 operates downstream of YAP/TAZ.

YAP1 (Transcriptional coactivator YAP1) increases the expression of [this protein] by transcriptional regulation (indirect).
  Evidence (PMID 30224758; MCF-10A cell): By gene expression, exogenous YAP turns on its targets, but not in cells treated with JQ1 or depleted of BET-proteins (Fig. 3b and Supplementary Fig. 3e), indicating that BRD4 operates downstream of YAP/TAZ.

ATM (Serine-protein kinase ATM) acts, with unknown effect, on [this protein] by phosphorylation at Ser535 (ATDDPNFsQEDQQDT).
  Evidence (PMID 15210935; Homo sapiens): Atm phosphorylates [this protein] on s535 in response to ionizing radiation. Second, atr phosphorylates mcm2 on s108 in response to multiple forms of dna damage and stalling of replication forksthe functional consequences of mcm2 s108 and [this protein] s535 phosphorylation are not clear

DAPK1 (Death-associated protein kinase 1) acts, with unknown effect, on [this protein] by phosphorylation at Ser160 (KTIERRYsDLTTLVA).
  Evidence (PMID 18283219; Homo sapiens): [this protein] was efficiently and specifically phosphorylated by dapk on a unique site, ser160 / the functional effects of dapk-mediated phosphorylation and any connection to these functions remain to be determined

Regulated entity: MCM3
Identifier: P25205
Protein name: DNA replication licensing factor MCM3